Organism: Homo sapiens

Steps (the source gives no order; links and order are inferred where one step's product is used by another):

Step 1.
LCK → LCK {active}
Enzyme or catalyst: CD45 (PTPRC)
Leads to: step 3

Step 2. Complex assembly
MHC class II [extracellular region] + CD4 + TCR-CD3 → TCR-CD3/MHC II/CD4
Where:
  MHC class II = complex of MHC class II beta (HLA-DRB1), MHC class II alpha (HLA-DRA)
  TCR-CD3 = complex of 2 CD3Z antigen zeta polypeptide (CD247), TCR-beta (TRB), TCR-alpha (TRA), CD3G antigen gamma polypeptide, CD3D antigen delta polypeptide, 2 CD3E antigen epsilon polypeptide
  TCR-CD3/MHC II/CD4 = complex of MHC class II alpha (HLA-DRA), CD3D antigen delta polypeptide, 2 CD3Z antigen zeta polypeptide (CD247), CD3G antigen gamma polypeptide, 2 CD3E antigen epsilon polypeptide, MHC class II beta (HLA-DRB1), TCR-beta (TRB), TCR-alpha (TRA), CD4
Leads to: step 3

Step 3. Complex assembly
LCK {active} + TCR-CD3/MHC II/CD4 → TCR-CD3/MHC II/CD4/LCK
Where:
  TCR-CD3/MHC II/CD4/LCK = complex of MHC class II alpha (HLA-DRA), CD3D antigen delta polypeptide, 2 CD3Z antigen zeta polypeptide (CD247), CD3G antigen gamma polypeptide, 2 CD3E antigen epsilon polypeptide, MHC class II beta (HLA-DRB1), LCK {active}, TCR-beta (TRB), TCR-alpha (TRA), CD4
Leads to: step 4

Step 4. Complex assembly
ZAP70 + TCR-CD3/MHC II/CD4/LCK → TCR-CD3/MHC II/CD4/LCK/ZAP70
Where:
  TCR-CD3/MHC II/CD4/LCK/ZAP70 = complex of MHC class II alpha (HLA-DRA), CD3D antigen delta polypeptide, 2 CD3Z antigen zeta polypeptide (CD247), CD3G antigen gamma polypeptide, 2 CD3E antigen epsilon polypeptide, MHC class II beta (HLA-DRB1), LCK {active}, TCR-beta (TRB), ZAP70 {active}, TCR-alpha (TRA), CD4

Step 5.
FYN → FYN {active}
Enzyme or catalyst: CD45 (PTPRC)

Members (13): CD247, CD3D, CD3E, CD3G, CD4, FYN, HLA-DRA, HLA-DRB1, LCK, PTPRC, TRA, TRB, ZAP70

Pathway: lck and fyn tyrosine kinases in initiation of tcr activation
BioCarta (as imported by the Pathway Interaction Database) tcrapathway